Pathway figure: Exploring the active ingredients and mechanism of Shenzhi Tongxin capsule against microvascular angina based on network pharmacology and molecular docking
Paper: Exploring the active ingredients and mechanism of Shenzhi Tongxin capsule against microvascular angina based on network pharmacology and molecular docking. Xiaoyu Xuan, et al. Medicine (Baltimore). 2023 Jun 30;102(26):e34190. PMC10313304, F9
Automatic matches of the figure's words to Homo sapiens gene names (unchecked): FAS, CD14, TNF, TRADD, TRAF2, DAXX, TAB2, RAF1, FLNA, MPL, FRK, NLK, ELK1, MAX, JUND, MEF2C, SRF

Caption: Visualization of the MAPK signaling pathway. The Figure was created with online visualization tools (http://www.bioinformatics.com.cn/). AKT = protein kinase B, AP1 = activator protein 1, CACN = calcium channels, ERK = extracellular regulated protein kinases, Evi1 = ecotropic viral integration site-1, FAS = factor related apoptosis, FASL = Fas Ligand, GF = growth factor, IL-1 = interleukin 1, MAPK = mitogen-activated protein kinases, p53 = tumor suppressor gene, PKA = protein kinase A, RTK = receptor tyrosine kinase.
